Organism: Homo sapiens
Source: PhosphoSitePlus regulatory sites

Modified sites with a known effect (1):
- S145 phosphorylation: KATEEKKsLKRTFQQ | function: molecular association, regulation | process: cell cycle regulation; carcinogenesis, induced; cell growth, induced; transcription, induced; cytoskeletal reorganization | protein binding: AurB (induced) | note: regulate the expression of cyclin B1 in gastric cancer | PMID 30518842

Protein: RPRD1B (regulation of nuclear pre-mRNA domain containing 1B)
Protein type: Motility/polarity/chemotaxis
UniProt: Q9NQG5
